Possible Homo sapiens genes, matched automatically to the figure's text: ESD, GLE1, VCAN

Caption: Suggested pathways of starch synthesis in leaves, redrawn from Muñoz et al. (2006). A, Classical model. Starch synthesis is directly linked to the Calvin cycle. All enzymatic reactions to convert triose-P to ADPGlc take place in the chloroplast. Suc synthesis proceeds in the cytosol starting with triose-P exported from the chloroplast. Starch synthesis and degradation do not occur simultaneously. B, New model. Suc is an intermediate of starch synthesis. ADPGlc is primarily synthesized by SuSy. Starch is continuously synthesized and degraded. Plastidial enzymes including PGM function to recycle Glc released by degradation back into starch synthesis. Dashed arrows indicate more than one enzymatic step. HXK, Plastidial hexokinase; ESD, enzymes of starch degradation.
Paper: The Debate on the Pathway of Starch Synthesis: A Closer Look at Low-Starch Mutants Lacking Plastidial Phosphoglucomutase Supports the Chloroplast-Localized Pathway. Sebastian Streb, et al. Plant Physiol. 2009 Dec;151(4):1769-1772. PMC2785970, F1
Pathway figure: Suggested pathways of starch synthesis in leaves, redrawn from Muñoz et al
